Moore2023 - Gloeocapsopsis dulcis model  (BioModels MODEL2303050001): Riboflavin metabolism
Organism: Gloeocapsopsis dulcis
10 reactions.
The model assigns no subsystems; reactions are grouped by the KEGG pathway of their KEGG reaction, so a group may be only a fragment of its pathway.

1. D-ribulose 5-phosphate formate-lyase (L-3,4-dihydroxybutan-2-one 4-phosphate-forming), EC 4.1.99.12
   D-Ribulose5-phosphate => Formate + H+ + 3-4-dihydroxy-2-butanone4-phosphate  (cytosol)

2. 5-amino-6-(D-ribitylamino)uracil butanedionetransferase, EC 2.5.1.78
   4--1-D-Ribitylamino-5-aminouracil + 3-4-dihydroxy-2-butanone4-phosphate => 2 H2O + Phosphate + H+ + 6-7-Dimethyl-8--1-D-ribityllumazine  (cytosol)

3. 6,7-Dimethyl-8-(1-D-ribityl)lumazine:6,7-dimethyl-8-(1-D-ribityl)lumazine 2,3-butanediyltransferase, EC 2.5.1.9
   H+ + 2 6-7-Dimethyl-8--1-D-ribityllumazine => Riboflavin + 4--1-D-Ribitylamino-5-aminouracil  (cytosol)

4. ATP:riboflavin 5'-phosphotransferase, EC 2.7.1.26
   ATP + Riboflavin <=> ADP + FMN + H+  (cytosol)

5. ATP:FMN adenylyltransferase, EC 2.7.7.2
   ATP + FMN => PPi + FAD  (cytosol)

6. GTP 7,8-8,9-dihydrolase (diphosphate-forming), EC 3.5.4.25
   3 H2O + GTP => PPi + Formate + 3 H+ + 2,5-Diamino-6-(5'-phosphoribosylamino)-4-pyrimidineone  (cytosol)

7. 2,5-diamino-6-(5-phospho-D-ribitylamino)pyrimidin-4(3H)-one:NAD+ 1'-oxidoreductase, EC 1.1.1.302
   NADH + H+ + 2,5-Diamino-6-(5'-phosphoribosylamino)-4-pyrimidineone <=> NAD + 2,5-diamino-6-ribitylamino-4(3H)-pyrimidinone 5'-phosphate  (cytosol)

8. 2,5-diamino-6-ribitylamino-4(3H)-pyrimidinone 5'-phosphate deaminase, EC 3.5.4.-
   H2O + H+ + 2,5-diamino-6-ribitylamino-4(3H)-pyrimidinone 5'-phosphate => NH3 + 5-Amino-6--5-phosphoribitylaminouracil  (cytosol)

9. 5-amino-6-(5-phosphoribitylamino)uracil:NADP+ 1'-oxidoreductase, EC 1.1.1.193
   NADP + 5-Amino-6--5-phosphoribitylaminouracil <=> NADPH + H+ + 5-Amino-6--5-phosphoribosylaminouracil  (cytosol)

10. 2,5-Diamino-6-hydroxy-4-(5-phosphoribosylamino)-pyrimidine 2-aminohydrolase, EC 3.5.4.26
   H2O + H+ + 2,5-Diamino-6-(5'-phosphoribosylamino)-4-pyrimidineone => NH3 + 5-Amino-6--5-phosphoribosylaminouracil  (cytosol)